Curated chemical-gene interactions, Comparative Toxicogenomics Database
Organism: Mus musculus

The compound results in decreased activity of protein:
- Cyp51 (PMID 18467523)

Interactions in context:
- the compound inhibits the reaction [FSHB protein results in increased phosphorylation of and results in increased activity of MAPK1 protein] (PMID 18467523)
- the compound inhibits the reaction [FSHB protein results in increased phosphorylation of and results in increased activity of MAPK3 protein] (PMID 18467523)
- the compound inhibits the reaction [[monobutyryl cyclic AMP co-treated with 8-Bromo Cyclic Adenosine Monophosphate] results in increased phosphorylation of and results in increased activity of MAPK1 protein] (PMID 18467523)
- the compound inhibits the reaction [[monobutyryl cyclic AMP co-treated with 8-Bromo Cyclic Adenosine Monophosphate] results in increased phosphorylation of and results in increased activity of MAPK3 protein] (PMID 18467523)

Compound: azalanstat (MeSH C082410)
